Mcm5: innate immunity interactions
Curated in InnateDB. Organism: Mus musculus.

- Eed interacts with Mcm5 (physical association). coimmunoprecipitation, stem cell, embryo, PMID 24457600; affinity chromatography technology, PMID 24457600